Ortholog: arachidonate 12-lipoxygenase (R-type)
KEGG ortholog K08021
Symbol: ALOX12B
EC: 1.13.11.-

[Reactions catalysed]
  Arachidonate + Oxygen <=> 12(R)-HPETE (R07038)

[Pathways]
  Arachidonic acid metabolism (map00590)
  Metabolic pathways (map01100)
  Cornified envelope formation (map04382)
  Serotonergic synapse (map04726)

[Diseases]
  Autosomal recessive congenital ichthyosis (H00734)

[Genes in model organisms]
  Homo sapiens (human): ALOX12B
  Mus musculus (house mouse): Alox12b
  Rattus norvegicus (rat): Alox12b

[References]
  Yoshimoto T and Takahashi Y. Arachidonate 12-lipoxygenases. Prostaglandins Other Lipid Mediat 68-69:245-62 (2002) doi:10.1016/S0090-6980(02)00034-5
